tetrahydrocannabivarin
Type: natural product

Targets:
- TRPV3 [Trpv3] (activator, activation, non-selective; pEC50 5.4; rat; PMID 21726418)
- TRPV5 [TRPV5] (inhibitor, inhibition; pIC50 5.4; human; PMID 30170189)
- TRPV6 [TRPV6] (inhibitor, inhibition; pIC50 5.1; human; PMID 30170189)